Pathway figure: Type I and Type II Interferon Antagonism Strategies Used by Paramyxoviridae: Previous and New Discoveries, in Comparison
Paper: Type I and Type II Interferon Antagonism Strategies Used by Paramyxoviridae: Previous and New Discoveries, in Comparison. Giuseppe Pisanelli, et al. Viruses. 2022 May;14(5):1107. PMC9145045, F3
Candidate Homo sapiens genes, from OCR of the figure and alias matching: TYK2, IRF9, DDB1, IFNGR2, ISG15, JAK2
Candidate Mus musculus genes, from OCR of the figure and alias matching: Tyk2, Stat2, Stat1, Irf9, Ddb1, Ifngr2, Isg15, Jak2

Caption: Antagonism of type I and type II IFN signaling pathways by Paramyxoviridae. Once interferon is produced, it will be released by the cells and will bind in a paracrine and autocrine manner to the interferon membrane receptors (IFNAR1 and IFNAR2). The binding with interferon receptors leads to the phosphorylation of JAK1 and TYK2. Subsequently, the activated Janus kinases activate and phosphorylate STAT2 and STAT1. Phosphorylated STAT1 and STAT2 dimerize and bind to interferon regulatory factor 9 (IRF9) to form a complex STAT1-STAT2-IRF9 called IFN-stimulated gene factor 3 (ISGF3). The ISGF3 translocates to the nucleus and binds to the DNA sequences called: IFN-stimulated response elements (ISREs) within a group of genes known as interferon-stimulated genes (ISG). This binding activates the transcriptions of more than 100 ISGs. All these genes establish an antiviral state that limits viral replication and dissemination. Type II IFN (IFN-γ) is produced by activated immune cells and leads to the production of a different subset of ISGs via a distinct signaling pathway. Type II IFN (IFNγ) binds to a different receptor complex also formed of two subunits: IFN-γR1 and IFN-γR2. Type II IFN signaling activates STAT1 by phosphorylation, which homodimerizes to form the interferon gamma factor (GAF), which translocates to the nucleus and binds to DNA at γ-activated sequence (GAS) elements within a different group of ISGs. Most of the paramyxoviruses are able to neutralize the type I and type II IFN signaling pathways by targeting most of the transcription factors involved. Most of V proteins from paramyxovirus are represented in red, interacting with type I and type II IFN signaling pathways transcription factors represented in light gray. LPMV V: La Piedad Michoacán Mexico Virus V protein, MPRV V: Mapuera virus V protein, MuV V: Mumps virus V protein, PIV5 V: Parainfluenza virus 5 V protein, MeV V: Measles virus V protein, CDV V: Canine distemper virus V protein, HeV V: Hendra virus V protein, NiV V: Nipah virus V protein, SeV V: Sendai virus V protein. Most C proteins from paramyxovirus are represented in orange, interacting with type I and type II IFN signaling transcription factors represented in light gray. NiV C: Nipah virus C protein, SeV C: Sendai virus C protein, SeV C′: Sendai virus C′ protein, SeV Y1: Sendai virus Y1 protein, SeV Y2: Sendai virus Y2 protein, bCPIV3 C: bovine parainfluenza virus 3 C protein, hCPIV1 C: human parainfluenza virus 1 C protein. Nipah Virus M protein is represented in pink, interacting with TRIM6 IFN induction transcription factor represented in light gray. N proteins are represented in yellow, forming some paramyxovirus interacting with type I and type II IFN signaling pathways transcription factors represented in light gray. HeV N: Hendra virus N protein, NiV N: Nipah Virus N protein, MeV N: Measles Virus N protein. NiV W: Nipah Virus W protein is represented in violet, interacting with STAT1 transcription factor represented in light gray. NiV P: Nipah Virus P protein is represented in magenta, interacting with STAT1 transcription factor represented in light gray.
